Ortholog: microRNA 23b
KEGG ortholog K17394
Symbol: MIR23B

Pathways:
- MicroRNAs in cancer (map05206)

Functional classification:
- KEGG Orthology (KO) > Brite Hierarchies > RNA family > Non-coding RNAs
- Non-coding RNAs > Small non-coding RNA > Micro RNA

Genes in model organisms:
- Homo sapiens (human): MIR23B
- Mus musculus (house mouse): Mir23b
- Rattus norvegicus (rat): Mir23b
- Danio rerio (zebrafish): dre-mir-23b

References:
- Bang C et al. Cardiovascular importance of the microRNA-23/27/24 family. Microcirculation 19:208-14 (2012) doi:10.1111/j.1549-8719.2011.00153.x
